MYLK4 (myosin light chain kinase family, member 4)
Signalling relations curated in SPIKE. Organism: Homo sapiens.

- Member of: MYLKs (family)